CRS1 (SGD:S000005191)
GO-CAM causal activity model. Organism: Saccharomyces cerevisiae S288C.

Annotated activities:
- CRS1 has cysteine-tRNA ligase activity [direct assay: PMID 9523015]
- CRS1 has no recorded biological process [no data found: GO_REF:0000015]
- CRS1 has zinc ion binding [automatically integrated combinatorial: PMID 30358795]
Other statements:
- CRS1 (located in cytoplasm) [high throughput direct assay: PMID 14562095]
- CRS1 (located in cytosol) [direct assay: PMID 31350340]
- CRS1 (located in mitochondrion) [direct assay: PMID 31350340]